Organism: Trypanosoma cruzi (strain CL Brener)

Sub-pathway: protein N(6)-(lipoyl)lysine from octanoyl-[acyl-carrier-protein]
Step 2 of 2: Lipoyl synthase 2, mitochondrial, gene Tc00.1047053506211.10, UniProt Q4DYL7, EC 2.8.1.8
  [[Fe-S] cluster scaffold protein carrying a second [4Fe-4S](2+) cluster] + N(6)-octanoyl-L-lysyl-[protein] + 2 oxidized [2Fe-2S]-[ferredoxin] + 2 S-adenosyl-L-methionine + 4 H(+) = [[Fe-S] cluster scaffold protein] + N(6)-[(R)-dihydrolipoyl]-L-lysyl-[protein] + 4 Fe(3+) + 2 hydrogen sulfide + 2 5'-deoxyadenosine + 2 L-methionine + 2 reduced [2Fe-2S]-[ferredoxin] [RHEA:16585]
  Cofactors: [4Fe-4S] cluster
  Location: Mitochondrion
  Evidence for the pathway: by sequence model
Step 2 of 2: Lipoyl synthase 1, mitochondrial, gene Tc00.1047053511291.30, UniProt Q4DC43, EC 2.8.1.8
  [[Fe-S] cluster scaffold protein carrying a second [4Fe-4S](2+) cluster] + N(6)-octanoyl-L-lysyl-[protein] + 2 oxidized [2Fe-2S]-[ferredoxin] + 2 S-adenosyl-L-methionine + 4 H(+) = [[Fe-S] cluster scaffold protein] + N(6)-[(R)-dihydrolipoyl]-L-lysyl-[protein] + 4 Fe(3+) + 2 hydrogen sulfide + 2 5'-deoxyadenosine + 2 L-methionine + 2 reduced [2Fe-2S]-[ferredoxin] [RHEA:16585]
  Cofactors: [4Fe-4S] cluster
  Location: Mitochondrion
  Function: Catalyzes the radical-mediated insertion of two sulfur atoms into the C-6 and C-8 positions of the octanoyl moiety bound to the lipoyl domains of lipoate-dependent enzymes, thereby converting the octanoylated domains into lipoylated derivatives.
  Evidence for the pathway: by sequence model

Pathway: protein lipoylation via endogenous pathway (protein modification) in Trypanosoma cruzi (strain CL Brener).
